Transcription factor: PRLR (prolactin receptor)
Species: Homo sapiens
Database: OmniPath curated transcription factor targets

Targets, with the resources that list them (1):
- STAT1 (signal transducer and activator of transcription 1): KEGG
